EC 2.7.2.4: aspartate kinase (BRENDA) (part 4 of 6)
Reaction: ATP + L-aspartate = ADP + 4-phospho-L-aspartate
Molecular weight in Corynebacterium glutamicum: 20200 Da (AKbeta analytical ultracentrifugation, absence of threonine) [Yoshida 2007b]; 23000 Da (AKbeta, gel filtration) [Yoshida 2007b]; 23000 Da (AKbeta gel-filtration chromatography, absence of additives, somewhat larger than the mass of a monomer, addition of lysine causes no change) [Yoshida 2007b]; 33300 Da (AKbeta gel-filtration chromatography, addition of threonine induces dimerization) [Yoshida 2007b]; 33800 Da (AKbeta in presence with 5 mM L-threonine, gel filtration) [Yoshida 2007b]; 36000 Da (AKbeta analytical ultracentrifugation, presence of threonine) [Yoshida 2007b]; 42000 Da (SDS-PAGE, recombinant protein) [Rastegari 2013]
pH optimum in Corynebacterium glutamicum: 7.5 (assay at) [Yoshida 2010, Dong 2016]
Temperature optimum in Corynebacterium glutamicum: 30 °C (assay at) [Yoshida 2010, Dong 2016]
Crystal structure in Corynebacterium glutamicum: by the hanging-drop vapor-diffusion method, crystal structure of the regulatory subunit of AK at 1.58 A resolution in the Thr-binding form, regulatory subunit contains two ACT domain motifs per monomer and is arranged as a dimer, regulatory subunit is a monomer in the absence of Thr but becomes a dimer by adding Thr [Yoshida 2007b]; the structure of the regulatory subiunit AKbeta complexed with threonine is determined at 1.58 A resolution, 0.2 M ammonium sulfate, 0.1 M citrate, 36%(w/v) PEG 4000, 10 mM threonine, pH 5.0, vapor diffusion, hanging drop, temperature 293 K, space group C 2 (C 1 2 1) [Yoshida 2007b]
Cloning in Corynebacterium glutamicum: ask-asd operon cloned [Jetten 1995]; expression in Escherichia coli BL21-CodonPlus(DE3)-RIL cells with pET-26b(+) vector [Yoshida 2007b]; into vector pET-26b(+), introduced into Escherichia coli BL21-CodonPlus(DE3)-RIL cells [Yoshida 2007b]; expressed in Escherichia coli as a His-tagged fusion protein [Yoshida 2010]; aspartokinase gene (ask) by cloning into an Escherichia coli/Corynebacterium glutamicum shuttle expression vector. Recombinant vector is transformed into Escherichia coli DH5alpha and then into Corynebacterium glutamicum. The induction of recombinant vector by IPTG has an inhibitory effect on cell growth due to over-expression of the cloned gene. A 2fold increase in lysine production is observed by cloning of the ASK gene in Corynebacterium glutamicum rather than in Escherichia coli, due to the presence of lysine exporter channel which facilitates lysine extraction [Rastegari 2013]; gene lysC, recombinant expression of His-tagged wild-type and mutant enzymes in Escherichia coli strain BL21 [Viswanath 2016]; expressing mutant gene lysC1 alone in Corynebacterium glutamicum wild-type strain ATCC13869 leads to exclusive L-lysine accumulation, co-expressing hom1 and thrB1 with lysC1 shifts partial carbon flux from L-lysine to L-threonine with minor L-isoleucine and no L-homoserine accumulation, further co-expressing ilvA1 completely deplets L-threonine and strongly shifts carbon flux from L-lysine to L-isoleucine [Dong 2016]
Purification in Corynebacterium glutamicum: by Ni2+-affinity chromatography and gel filtration [Yoshida 2007b]; Ni2+-affinity with Ni2+-NTA resin and gel-filtration chromatogrphy [Yoshida 2007b]; using Ni-NTA chromatography [Yoshida 2010]; recombinant His-tagged wild-type and mutant enzymes from Escherichia coli strain BL21 by nickel affinity chromatography [Viswanath 2016]
Application in Corynebacterium glutamicum: AK has biological importance, as a target candidate for developing new antifungal and antibacterial compounds, because mammals cannot biosynthesize lysine. [Yoshida 2007b]; synthesis (the enzyme is a potential target for improved production of L-lysine. Recombinants of Corynebacterium glutamicum with feedback resistant aspartate kinase would be a potential option to increase the L-lysine production by biotechnological process for industrial application) [Viswanath 2016]
Names used in Corynebacterium glutamicum: AK [Yoshida 2007b]; aspartate kinase [Yoshida 2007b]; Ask [Lo 2009, Rastegari 2013, Viswanath 2016]; aspartokinase [Lo 2009, Rastegari 2013]; CgAK [Yoshida 2010]; lysC [Viswanath 2016]

Protein in Zea mays: maize; Black Mexican Sweet [Dotson 1989, Dotson 1990]; maize [Azevedo 1992]; Cat100-1 inbred line [Ferreira 2005]; ASK2 (B0L9J2) (ASK2 (B0L9J2): expression in Saccharomyces cerevisiae sigma a3hu) [Wang 2007]
Natural substrates and products in Zea mays: ATP + L-aspartate <=> ADP + 4-phospho-L-aspartate (first step common to the biosynthesis of L-lysine, L-threonine, isoleucine and methionine) [Dotson 1989]; ATP + L-aspartate <=> ADP + 4-phospho-L-aspartate [Dotson 1990]; ATP + L-aspartate -> ADP + phospho-L-aspartate [Ferreira 2005]; ATP + L-aspartate -> ADP + 4-phospho-L-aspartate [Wang 2007]
Substrates and products in Zea mays: ATP + L-aspartate <=> ADP + 4-phospho-L-aspartate [Dotson 1989]; ATP + L-aspartate -> ADP + phospho-L-aspartate (maximum activity is achieved with 12.5 mM MgSO4 and 20 mM ATP) [Ferreira 2005]
Metals and ions in Zea mays: Mg2+ [Dotson 1990]
Inhibitors (-) in Zea mays: L-lysine [Dotson 1989, Dotson 1990]; L-Lysine ethyl ester [Dotson 1989]; L-threonine [Azevedo 1992]; L-lysine (2 mM, significant inhibition) [Ferreira 2005]; L-threonine (no inhibitory effect at 2 mM) [Ferreira 2005]; addition of lysine and threonine together at 2 mM each results in a stronger inhibition than lysine alone [Ferreira 2005]; L-lysine (Ask2-Oh545o2 and Ask2-Oh51Ao2 have similar lysine-sensitivity properties but differ in basal activity; Ask2-Oh545o2 and Ask2-Oh51Ao2 have similar lysine-sensitivity properties but differ in basal activity, to measure inhibition of AK activity by lysine, reaction rates using 50 mM Asp substrate are measured in the presence of 5 microM to 10 mM L-lysine) [Wang 2007]
IC50 in Zea mays: 0.08 mM for L-lysine (Ask2-Oh545o2 and Ask2-Oh51Ao2) [Wang 2007]; 0.08 mM for L-lysine (extract of transformed yeast hom3 cells by Ask2-Oh545o2 and Ask2-Oh51Ao2) [Wang 2007]
KM in Zea mays: 0.43 mM for ATP (pH 8.0, 25°C) [Dotson 1990]; 1.04 mM for L-aspartate (pH 8.0, 25°C) [Dotson 1990]
Specific activity in Zea mays: 18.9 units/mg [Dotson 1989]
Localisation in Zea mays: chloroplast [Dotson 1989]
Source tissue in Zea mays: cell suspension culture [Dotson 1989, Dotson 1990]; callus [Azevedo 1992]; cell suspension culture (liquid callus culture) [Azevedo 1992]; endosperm [Wang 2007]
Subunits in Zea mays: tetramer (native AK Late isoform is a tetramer which dissociates into active dimers during native gradient PAGE) [Dotson 1989]; tetramer (2 * 49000 + 2 * 60000, SDS-PAGE) [Dotson 1989, Dotson 1990]
Molecular weight in Zea mays: 49000 Da (2 * 49000 + 2 * 60000, SDS-PAGE) [Dotson 1989, Dotson 1990]; 60000 Da (2 * 49000 + 2 * 60000, SDS-PAGE) [Dotson 1989, Dotson 1990]; 113000 Da (gel filtration, native PAGE, isoenzyme AK Late) [Dotson 1989, Dotson 1990]; 255000 Da (gel filtration) [Dotson 1989]; 240000 Da (calculated from Stokes' radius) [Dotson 1990]; 254000 Da (gel filtration) [Dotson 1990]; 70000 Da (gel filtration) [Azevedo 1992]
pH optimum in Zea mays: 8 [Dotson 1989, Dotson 1990]
Temperature optimum in Zea mays: 35 °C [Ferreira 2005]
Storage in Zea mays: -70°C, stored in buffer containing 200 mM KCl and 2 mg/ml bovine serum albumin, stable for more than 1 year [Dotson 1989]; 23°C, more than 90% stable for up to 1 week [Dotson 1989]; 4°C, stable for more than 1 week [Dotson 1989]
Cloning in Zea mays: the monofunctional AK, Ask1 and Ask2 coding sequences are cloned using RNA from the B73 inbred, the two maize genes share a high degree of identity with each other and similar genes of other species, Ask2-Oh545o2 and Ask2-Oh51Ao2 sequences are expressed in Saccharomyces cerevisiae hom3/ura3 mutant sigma a3hu, there is one amino acid difference between the Ask2 alleles, Ask2-Oh545o2 and Ask2-Oh51Ao2 have similar lysine-sensitivity properties but differ in basal activity, the Ask2 gene is tightly linked to the QTL on chromosome 2 that is associated with a high endosperm lysine content. There is one amino acid difference in the Ask2 enzymes of Oh545o2 and Oh51Ao2. [Wang 2007]; yeast hom3/ura3 mutant sigmaa3hu was transformed with plasmids expressing the maize Ask2-Oh545o2 and Ask2-Oh51Ao2 sequences [Wang 2007]
Purification in Zea mays: threonine-sensitive aspartokinase, copurified with homoserine dehydrogenase, 3 isoenzymes, threonine, lysine and lysine plus S-adenosylmethionine-sensitive, purified [Azevedo 1992]
Application in Zea mays: ASK1 and ASK2 share a high degree of identity with each other, there is one amino acid difference in the Ask2 enzymes of Oh545o2 and Oh51Ao2 [Wang 2007]
Names used in Zea mays: aspartate kinase [Ferreira 2005, Wang 2007]; ASK1 [Wang 2007]; ASK2 [Wang 2007]

Protein in Thermotoga maritima: studied in [Lo 2009]; TM_0547 (Q9WZ17) [Ohshida 2018]
Natural substrates and products in Thermotoga maritima: ATP + L-aspartate -> ADP + 4-phospho-L-aspartate [Lo 2009, Ohshida 2018]
Substrates and products in Thermotoga maritima: the bifunctional enzyme also exhibits L-homoserine dehydrogenase activity, EC 1.1.1.3. It shows substantial activities of both aspartate kinase (AK) and homoserine dehydrogenase (HseDH) [Ohshida 2018]
Cofactors in Thermotoga maritima: NADP+ [Ohshida 2018]; NADPH [Ohshida 2018]
Metals and ions in Thermotoga maritima: Mg2+ (4 mM used in assay conditions) [Ohshida 2018]
Inhibitors (-) in Thermotoga maritima: L-threonine (inhibits AK activity in a cooperative manner by 90% at 0.35 mM. The distinctive sequence of the regulatory domain in Thermotoga maritima AK-HseDH is likely responsible for the unique sensitivity to L-threonine. The quaternary structure of this enzyme is not affected by L-threonine) [Ohshida 2018]; L-homoserine oxidation of the Thermotoga maritima enzyme is almost impervious to inhibition by L-threonine [Ohshida 2018]
IC50 in Thermotoga maritima: 0.037 mM for L-threonine (pH 7.5, 55°C) [Ohshida 2018]
KM in Thermotoga maritima: 3.54 mM for ATP (at pH 7.0 and 55°C) [Ohshida 2018]; 3.54 mM for ATP (recombinant enzyme, pH 7.5, 55°C) [Ohshida 2018]; 4.66 mM for L-aspartate (at pH 7.0 and 55°C) [Ohshida 2018]; 4.66 mM for L-aspartate (recombinant enzyme, pH 7.5, 55°C) [Ohshida 2018]
Specific activity in Thermotoga maritima: 103 µmol/min/mg (purified recombinant enzyme, pH 7.5, 55°C) [Ohshida 2018]
Function in Thermotoga maritima: evolution (the orientation of the three domains in the bifunctional aspartate kinase-homoserine dehydrogenase (AK-HseDH) homologue found in Thermotoga maritima totally differs from those observed in previously known AK-HseDHs, the domains line up in the order HseDH, AK, and regulatory domain) [Ohshida 2018]; metabolism (biosynthetic pathway from L-aspartate to L-homoserine involving the bifunctional enzyme, overview) [Ohshida 2018]; physiological function (aspartate kinase (AK) and homoserine dehydrogenase (HseDH, EC 1.1.1.3) are involved in the biosynthetic pathway from L-aspartate to L-homoserine (Hse) in plants and microorganisms. Hse is a common precursor for the synthesis of L-methionine, L-threonine, and L-isoleucine. At the first step in this pathway, L-aspartate is phosphorylated to beta-aspartyl phosphate (beta-Ap) by AK) [Ohshida 2018]
Subunits in Thermotoga maritima: homopentamer or homohexamer (5 or 6 * 81000, SDS-PAGE) [Ohshida 2018]; homopentamer or homohexamer (5 or 6 * 81433, calculated from amino acid sequence) [Ohshida 2018]; homopentamer or homohexamer (x * 81000, recombinant enzyme, SDS-PAGE, x * 81433, sequence calculation) [Ohshida 2018]
Molecular weight in Thermotoga maritima: 450000 Da (gel filtration) [Ohshida 2018]; 450000 Da (about, recombinant enzyme, gel filtration) [Ohshida 2018]
pH optimum in Thermotoga maritima: 7-8 (L-aspartate phosphorylation) [Ohshida 2018]; 7.5 [Ohshida 2018]
pH range in Thermotoga maritima: 6.5-9.5 (over 60% of maximal activity within this range, profile overview) [Ohshida 2018]
Temperature optimum in Thermotoga maritima: 70 °C [Ohshida 2018]; 70 °C (L-aspartate phosphorylation) [Ohshida 2018]
Temperature range in Thermotoga maritima: 50-85 °C (over 50% of maximal activity at 50°C, 80% at 85°C, profile overview) [Ohshida 2018]
pH stability in Thermotoga maritima: 5-12 (purified recombinant enzyme, 10 min, 50°C, completely stable at pH 5.5-10.5, loss of 25% activity at pH 11.0, loss of 70% activity at pH 5.0 and pH 11.5, inactivation at pH 12.0) [Ohshida 2018]; 5.5-10.5 (the enzyme loses no activity when incubated at pH values between 5.5 and 10.5 for 10 min at 50°C) [Ohshida 2018]
Thermal stability in Thermotoga maritima: 50-100 °C (purified recombinant enzyme, 10 min, completely stable at 50-90°C, loss of 40% activity at 100°C) [Ohshida 2018]; 50-90 °C (the enzyme remains stable (more than 90% activity) after 10 min incubation between 50 and 90°C and drops to about 50% activity after 10 min at 100°C) [Ohshida 2018]
Cloning in Thermotoga maritima: expressed in Escherichia coli BL21(DE3) Codon plus-RIPL cells [Ohshida 2018]; gene TM_0547 , sequence comparisons, recombinant expression of the enzyme in Escherichia coli strain BL21(DE3) [Ohshida 2018]
Purification in Thermotoga maritima: recombinant enzyme from Escherichia coli strain BL21(DE3) by heat treatment, hydrophobic interaction chromatography, gel filtration, hydroxyapatite chromatography, and ultrafiltration [Ohshida 2018]; Toyopearl ether-650M column chromatography, Superdex 200 gel filtration and Cellulofine HAP hydroxyl apatite column chromatography [Ohshida 2018]
Names used in Thermotoga maritima: Ask [Lo 2009]; aspartokinase [Lo 2009]; AK-HseDH [Ohshida 2018]; AK-HseDH (bifunctional enzyme with aspartate kinase and homoserine dehydrogenase activities) [Ohshida 2018]; bifunctional aspartate kinase-homoserine dehydrogenase [Ohshida 2018]; HseDH [Ohshida 2018]; see also EC 1.1.1.3 [Ohshida 2018]; TM_0547 [Ohshida 2018]

Protein in Xenorhabdus bovienii: studied in [Qi 2011]
Substrates and products in Xenorhabdus bovienii: ATP + L-aspartate -> ADP + 4-phospho-L-aspartate [Qi 2011]
Inhibitors (-) in Xenorhabdus bovienii: L-lysine [Qi 2011]
IC50 in Xenorhabdus bovienii: 1.4 mM for L-lysine (pH 8.0, 30°C, wild-type) [Qi 2011]; 121.5 mM for L-lysine (pH 8.0, 30°C, mutant E257K) [Qi 2011]; 145.4 mM for L-lysine (pH 8.0, 30°C, mutant T359I) [Qi 2011]; 157.2 mM for L-lysine (pH 8.0, 30°C, mutant E257K/T359I) [Qi 2011]
KM in Xenorhabdus bovienii: 1.62 mM for ATP (pH 8.0, 30°C, mutant E257K/T359I) [Qi 2011]; 1.82 mM for ATP (pH 8.0, 30°C, mutant T359I) [Qi 2011]; 1.89 mM for ATP (pH 8.0, 30°C, mutant E257K) [Qi 2011]; 2.31 mM for L-aspartate (pH 8.0, 30°C, mutant T359I) [Qi 2011]; 2.56 mM for ATP (pH 8.0, 30°C, wild-type) [Qi 2011]; 2.73 mM for L-aspartate (pH 8.0, 30°C, wild-type) [Qi 2011]; 3.06 mM for L-aspartate (pH 8.0, 30°C, mutant E257K) [Qi 2011]; 3.1 mM for L-aspartate (pH 8.0, 30°C, mutant E257K/T359I) [Qi 2011]
kcat/KM in Xenorhabdus bovienii: 44 mM-1 s-1 for L-aspartate (pH 8.0, 30°C, mutant E257K) [Qi 2011]; 110 mM-1 s-1 for ATP (pH 8.0, 30°C, mutant E257K) [Qi 2011]; 120 mM-1 s-1 for L-aspartate (pH 8.0, 30°C, mutant E257K/T359I) [Qi 2011]; 170 mM-1 s-1 for ATP (pH 8.0, 30°C, mutant E257K/T359I) [Qi 2011]; 270 mM-1 s-1 for L-aspartate (pH 8.0, 30°C, wild-type) [Qi 2011]; 290 mM-1 s-1 for L-aspartate (pH 8.0, 30°C, mutant T359I) [Qi 2011]; 310 mM-1 s-1 for ATP (pH 8.0, 30°C, wild-type) [Qi 2011]; 370 mM-1 s-1 for ATP (pH 8.0, 30°C, mutant T359I) [Qi 2011]
Variants in Xenorhabdus bovienii: E257K (mutation of the conserved Glu-257 to Lys or the double mutations T359I/E257K render the enzyme insensitive to L-lysine with 86- and 112fold increases in IC50 values, respectively, when compared to the wild-type enzyme. E257K and E257K/T359I alleles exhibit a 1.2- to 1.7fold decrease in Vmax value and 2- to 6fold decrease in kcat/Km value for either substrate compared to wild-type) [Qi 2011]; T359I (mutation increases the L-lysine IC50 value by 104fold, but no substantial differences are observed in kinetic parameters except lower Km ATP value compared to the wild-type enzyme. Seed-specific expression of the feedback-resistant mutant T359I or mutant E257K results in increases of free L-threonine levels of up to 100fold in R1 soybean seed when compared to wild-type) [Qi 2011]; T359I/E257K (mutation of the conserved Glu-257 to Lys or the double mutations T359I/E257K render the enzyme insensitive to L-lysine with 86- and 112fold increases in IC50 values, respectively, when compared to the wild-type enzyme. E257K and E257K/T359I alleles exhibit a 1.2- to 1.7fold decrease in Vmax value and 2- to 6fold decrease in kcat/Km value for either substrate compared to wild-type) [Qi 2011]
pH optimum in Xenorhabdus bovienii: 8 (assay at) [Qi 2011]
Temperature optimum in Xenorhabdus bovienii: 30 °C (assay at) [Qi 2011]
Cloning in Xenorhabdus bovienii: expressed in Escherichia coli as a His-tagged fusion protein [Qi 2011]
Purification in Xenorhabdus bovienii: using Ni-NTA chromatography [Qi 2011]
Names used in Xenorhabdus bovienii: XbAK [Qi 2011]

Protein in Paenibacillus polymyxa: studied in [Paulus 1967, Truffa-Bachi 1973]; i.e. Paenibacillus polymyxa [Biswas 1973]
Natural substrates and products in Paenibacillus polymyxa: ATP + L-aspartate <=> ADP + 4-phospho-L-aspartate [Paulus 1967, Biswas 1973, Truffa-Bachi 1973]
Substrates and products in Paenibacillus polymyxa: aspartate analogues succinate, maleate, L-glutamate and DL-2-amino-3-phosphonopropionate have no influence on the reaction [Paulus 1967]
Metals and ions in Paenibacillus polymyxa: Fe2+ [Paulus 1967, Truffa-Bachi 1973]; Mg2+ [Paulus 1967, Truffa-Bachi 1973]; K+ (activity enhanced) [Truffa-Bachi 1973]
Activators (+) in Paenibacillus polymyxa: NH4+ [Truffa-Bachi 1973]
Inhibitors (-) in Paenibacillus polymyxa: ADP (competitive inhibition) [Paulus 1967]; L-lysine [Paulus 1967, Biswas 1973, Truffa-Bachi 1973]; L-threonine [Paulus 1967, Biswas 1973, Truffa-Bachi 1973]
KM in Paenibacillus polymyxa: at 37°C, but not at 25°C, the apparent Km for L-aspartate is highly dependent on enzyme concentration, increasing from 0.4 mM to about 50 mM. As the enzyme concentration decreases from 13.4 to 0.17 units per ml, the presence of dioxane increases apparent Km for L-aspartate [Paulus 1967]; 1 mM for ATP (pH 8.0, 37°C) [Paulus 1967]; 1.5 mM for L-aspartate (pH 8.0, 25°C) [Paulus 1967]; 1.5 mM for L-aspartate [Truffa-Bachi 1973]
Specific activity in Paenibacillus polymyxa: 22.2 µmol/min/mg [Paulus 1967]
Subunits in Paenibacillus polymyxa: at 37°C, but not at 25°C, the active form of aspartokinase dissociates into lower molecular weight units which have markedly lower affinity for L-aspartate than the native enzyme [Paulus 1967]; tetramer (2 * 17000 +2 * 43000, catalytic centre as well as the 3 types of allosteric sites reside on the alpha subunit, beta subunit may function during the folding or maturation of the enzyme, SDS-PAGE) [Biswas 1973]; tetramer (2 * 17000 + 2 * 47000, SDS-PAGE) [Truffa-Bachi 1973]
Molecular weight in Paenibacillus polymyxa: 17000 Da (2 * 17000 +2 * 43000, catalytic centre as well as the 3 types of allosteric sites reside on the alpha subunit, beta subunit may function during the folding or maturation of the enzyme, SDS-PAGE) [Biswas 1973]; 43000 Da (2 * 17000 +2 * 43000, catalytic centre as well as the 3 types of allosteric sites reside on the alpha subunit, beta subunit may function during the folding or maturation of the enzyme, SDS-PAGE) [Biswas 1973]; 17000 Da (2 * 17000 + 2 * 47000, SDS-PAGE) [Truffa-Bachi 1973]; 47000 Da (2 * 17000 + 2 * 47000, SDS-PAGE) [Truffa-Bachi 1973]; 116000 Da (equilibrium ultracentrifugation) [Truffa-Bachi 1973]
Stability in Paenibacillus polymyxa: nonpolar L-amino acids protect from inactivation by heat and detergent and reverse the inhibition caused by feedback inhibitors L-lysine and L-threonine [Truffa-Bachi 1973]
Storage in Paenibacillus polymyxa: -15°C, diluted with glycerol to a final concentration of 40%, no loss of enzyme activity observed over a period of more than 1 year [Paulus 1967]; -10°C, can be stored over a period of 6 months with a 40% loss of activity, longer storage does not lead to further inactivation [Truffa-Bachi 1973]
Organic solvents in Paenibacillus polymyxa: urea (enzyme is completely inactivated by 4 M) [Biswas 1973]
Purification in Paenibacillus polymyxa: partially [Paulus 1967]

Protein in Methanocaldococcus jannaschii: MJ0571 (Q57991) [Faehnle 2006]; MJ0571 (Q57991) (Methanococcus jannaschii has only a single, monofunctional form of AK; pET-41a vector and Rosetta (DE3) Escherichia coli cells for protein expression) [Liu 2008]
Natural substrates and products in Methanocaldococcus jannaschii: ATP + L-aspartate -> ADP + 4-phospho-L-aspartate (L-aspartate binds to this recombinant enzyme in two different orientations) [Liu 2008]
Substrates and products in Methanocaldococcus jannaschii: ATP + L-aspartate -> ADP + 4-phospho-L-aspartate [Faehnle 2006]
Metals and ions in Methanocaldococcus jannaschii: Mg2+ (stabilizes the negative charge density on the terminal phosphoryl group and lowers the barrier towards transfer to the beta-carboxyl group of L-aspartate) [Faehnle 2006]; Mg2+ [Liu 2008]
Inhibitors (-) in Methanocaldococcus jannaschii: L-threonine [Faehnle 2006]; L-lysine has no effect on activity at concentrations up to 10 mM, not inhibited by L-isoleucine and L-methionine [Faehnle 2006]; L-threonine (mechanism for allosteric regulation in which the domain movements induced by L-threonine binding causes displacement of the substrates from the enzyme, resulting in a relaxed, inactive conformation) [Liu 2008]
IC50 in Methanocaldococcus jannaschii: 0.3 mM for L-threonine [Faehnle 2006]
kcat in Methanocaldococcus jannaschii: 12 s-1 for L-aspartate (at 37°C) [Faehnle 2006]; 245 s-1 for L-aspartate (at 70°C) [Faehnle 2006]
Subunits in Methanocaldococcus jannaschii: dimer (dynamic light-scattering, addition of increasing levels of guanidine-HCl up to 2000 mM) [Faehnle 2006]; monomer (dynamic light-scattering, addition up to 4000 mM guanidine-HCl) [Faehnle 2006]; tetramer (crystallography, dynamic light-scattering, organized into a dimer of dimers, dimer interface mediated through both ACT subdomains, formation of the tetramer stabilized by the interaction of complementary residues from alpha4 of the catalytic domain) [Faehnle 2006]; tetramer (dimer of dimers) [Liu 2008]
Molecular weight in Methanocaldococcus jannaschii: 58000 Da (dynamic light-scattering, addition up to 4000 mM guanidine-HCl leads to dissociation of the AK dimers into monomers) [Faehnle 2006]; 83000 Da (dynamic light-scattering, addition of increasing levels of guanidine-HCl up to 2000 mM causes a decrease in the AK particle size, dissociation into dimers) [Faehnle 2006]; 154000 Da (dynamic light-scattering, crystallization) [Faehnle 2006]
Temperature range in Methanocaldococcus jannaschii: 37-70 °C [Faehnle 2006]
Crystal structure in Methanocaldococcus jannaschii: by hanging-drop vapor-diffusion method, in the presence of L-aspartate and MgADP, to 2.822.69 A resolution, N-terminal catalytic domain (residues 2-300) and a C-terminal regulatory domain (residues 310-470) joined through a hinge region (residues 301-309) [Faehnle 2006]; 3C20, 14% PEG4000, 0.1 M Tris, 0.8 M ammonium formate, pH 8.0, vapor diffusion, hanging drop, temperature 293 K, space group C2221, 3C1N, 0.2 M ammonium iodide, 2.2 M ammonium sulfate, pH 5.0, vapor diffusion, hanging drop, temperature 293 K, space group P212121, 3C1M, 14% PEG4000, 100 mM Tris, 800 mM ammonium formate, pH 8.0, vapor diffusion, hanging drop, temperature 293 K, space group P212121, the structure is determined under three different transition states: ternary complex with MgAMP-PNP and L-aspartate, binary complex with L-aspartate, and binary complex in the presence of its allosteric inhibitor L-threonine [Liu 2008]
Cloning in Methanocaldococcus jannaschii: into pET-41a expression vector and expression in Escherichia coli Rosetta (DE3) cells [Faehnle 2006]; pET-41a vector and Rosetta (DE3) Escherichia coli cells for protein expression [Liu 2008]
Purification in Methanocaldococcus jannaschii: by anion-exchange chromatography and gel filtration, more than 99% pure [Faehnle 2006]; two successive chromatography steps: first a high resolution anionic exchange resin, followed by gel filtration column, the resulting protein is shown by SDS-PAGE to be more than 99% pure, concentration to 30 mg/ml by using a 10000 molecular weight cut-off Amicon concentrator [Liu 2008]
Application in Methanocaldococcus jannaschii: The absence of the aspartate biosynthetic pathway in humans makes it a good target for new pesticides and antibiotics. [Liu 2008]
Names used in Methanocaldococcus jannaschii: AK [Faehnle 2006]; aspartokinase [Liu 2008]

Protein in Streptomyces albulus: ask (Q0KJ33) (ask (Q0KJ33): homologous expression in Streptomyces albulus CR1, expression with pQE30 plasmid in Escherichia coli M15 (pREP4)) [Hamano 2007]
Natural substrates and products in Streptomyces albulus: ATP + L-aspartate -> ADP + 4-phospho-L-aspartate [Hamano 2007]
Inhibitors (-) in Streptomyces albulus: 3-hydroxy-L-norvaline (works as L-threonine analog) [Hamano 2007]; DL-3-hydroxy-L-norvaline (L-lysine-analog) [Hamano 2007]; L-lysine (feedback resistance of Ask, more than 20% relative activity of Ask in the assay mixture even with extremely high concentrations of 100 mM L-lysine and L-threonine each, L-Lysine alone has no effect on activity; more than 20% relative activity of rAsk is detected in the assay mixture even with extremely high concentrations of L-lysine and L-threonine (100 mM each), L-lysine alone has no effect on activity) [Hamano 2007]; L-threonine (feedback resistance of Ask, more than 20% relative activity of Ask in the assay mixture even with extremely high concentrations of 100 mM L-lysine and L-threonine each, L-threonine alone has no effect on activity; more than 20% activity in the rAsk is detected even with extremely high concentrations of L-lysine and L-threonine (100 mM each), L-threonine alone has no effect on activity) [Hamano 2007]; Ask of Streptomyces albulus CR1 is found to be the feedback resistant enzyme, but Ask of Streptomyces albulus CR1 is also subject to feedback inhibition by a mixture of L-lysine plus L-threonine of more than 1 mM each. L-lysine or L-threonine alone has no effect on activity. [Hamano 2007]; S-(2-aminoethyl)-L-cysteine (L-threonine-analog; works as L-lysine analog) [Hamano 2007]
KM in Streptomyces albulus: 1.8 mM for L-aspartate (mutant M68V) [Hamano 2007]; 1.8 mM for L-aspartic acid (mutant M68V, recombinant enzyme purified to homogeneity) [Hamano 2007]; 3 mM for ATP (wild-type) [Hamano 2007]; 3 mM for ATP (wild-type, recombinant enzyme purified to homogeneity) [Hamano 2007]; 3.7 mM for ATP (mutant M68V) [Hamano 2007]; 3.7 mM for ATP (mutant M68V, recombinant enzyme purified to homogeneity) [Hamano 2007]; 50.1 mM for L-aspartate (wild-type) [Hamano 2007]; 50.1 mM for L-aspartic acid (wild-type, recombinant enzyme purified to homogeneity) [Hamano 2007]
Specific activity in Streptomyces albulus: 0.13 µmol/min/mg (wild-type) [Hamano 2007]; 5.4 µmol/min/mg (mutant I19V/M68V/T309A) [Hamano 2007]; 5.4 µmol/min/mg (in the absence of a mixture of L-lysine and L-threonine, mutant I19V/M68V/T309A) [Hamano 2007]
Variants in Streptomyces albulus: I119V/M68V/T309 (random mutagenesis by error-prone PCR and subsequent site-directed mutagenesis, the mutations remove the regulation from the Ask wild type enzyme and conferre a feedback-inhibition resistance) [Hamano 2007]; I19V/M68V/T309A (removes regulation from the Ask wild type enzyme and conferrs a feedback-inhibition resistance, assay mixture with 100 mM L-lysine plus 100 mM L-threonine reveals more than 80% activity) [Hamano 2007]; M68V (is almost fully resistant to feedback inhibition, increase in the catalytic activity, homologous expression reveals increase in varepsilon-poly-lysine productivity) [Hamano 2007]; M68V (random mutagenesis by error-prone PCR and subsequent site-directed mutagenesis, fully resistant to feedback inhibition, increase in epsilon-poly-L-lysine productivity) [Hamano 2007]
Cloning in Streptomyces albulus: expressed as N-terminal 6× His-tagged fusion proteins under control of the T5 promoter in Escherichia coli M15(pREP4), homologous expression of wild-type and mutant M68V in Streptomyces albulus CR1 [Hamano 2007]; The BamHI-PstI 6.5-kb fragment is cloned and sequenced. The ApaI 1.9-kb fragment carrying the Ask genes (wild type and M68V mutant) is cloned into the pLAE003 plasmid. The resulting plasmids are used for homologous expression in Streptomyces albulus CR1. The PCR amplified fragments carrying the Ask genes (wild type and M68V mutant) with their own ribosome binding site (RBS) are cloned into the pLAE006 plasmid. The resulting plasmids are used for the homologous expression in Streptomyces albulus CR1. The pQE30 plasmid and Escherichia coli M15 (pREP4) are used to overexpress the recombinant protein. [Hamano 2007]
Purification in Streptomyces albulus: nickel-nitriloacetic acid (Ni-NTA) affinity chromatography [Hamano 2007]; to near homogeneity [Hamano 2007]
Names used in Streptomyces albulus: Ask [Hamano 2007]; aspartokinase [Hamano 2007]

References:
[Paulus 1967] Paulus, H.; Gray, E. Multivalent feedback inhibition of aspartokinase in Bacillus polymyxa. I. Kinetic studies (1967), J. Biol. Chem., 242, 4980-4986.
[Biswas 1973] Biswas, C.; Paulus, H. Multivalent feedback inhibition of aspartokinase in Bacillus polymyxa. IV. Arrangement and function of the subunits (1973), J. Biol. Chem., 248, 2894-2900.
[Truffa-Bachi 1973] Truffa-Bachi, P. Microbial aspartokinases (1973), The Enzymes, 3rd Ed. (Boyer, P. D. , ed. ), 8, 509-553.
[Dotson 1989] Dotson, S.B.; Somers, D.A.; Gengenbach, B.G. Purification and characterization of lysine-sensitive aspartate kinase from maize cell cultures (1989), Plant Physiol., 91, 1602-1608.
[Dotson 1990] Dotson, S.B.; Somers, D.A.; Gengenbach, B.G. Kinetic studies of lysine-sensitive aspartate kinase purified from maize suspension cultures (1990), Plant Physiol., 93, 98-104.
[Azevedo 1992] Azevedo, R.A.; Smith, R.J.; Lea, P.J. Aspartate kinase regulation in maize: Evidence for co-purification of threonine-sensitive aspartate kinase and homoserine dehydrogenase (1992), Phytochemistry, 31, 3731-3734.
[Jetten 1995] Jetten, M.S.M.; Follettie, M.T.; Sinskey, A.J. Effect of different levels of aspartokinase on the lysine production by Corynebacterium lactofermentum (1995), Appl. Microbiol. Biotechnol., 43, 76-82.
[Ferreira 2005] Ferreira, R.R.; Vendemiatti, A.; Gratao, P.L.; Lea, P.J.; Azevedo, R.A. Determination of aspartate kinase activity in maize tissues (2005), Sci. Agric. (Piracicaba, Braz.), 62, 184-189.
[Faehnle 2006] Faehnle, C.R.; Liu, X.; Pavlovsky, A.; Viola, R.E. The initial step in the archaeal aspartate biosynthetic pathway catalyzed by a monofunctional aspartokinase (2006), Acta Crystallogr. Sect. F, 62, 962-966.
[Hamano 2007] Hamano, Y.; Nicchu, I.; Shimizu, T.; Onji, Y.; Hiraki, J.; Takagi, H. varepsilon-Poly-L-lysine producer, Streptomyces albulus, has feedback-inhibition resistant aspartokinase (2007), Appl. Microbiol. Biotechnol., 76, 873-882.
[Wang 2007] Wang, X.; Lopez-Valenzuela, J.A.; Gibbon, B.C.; Gakiere, B.; Galili, G.; Larkins, B.A. Characterization of monofunctional aspartate kinase genes in maize and their relationship with free amino acid content in the endosperm (2007), J. Exp. Bot., 58, 2653-2660.
[Yoshida 2007b] Yoshida, A.; Tomita, T.; Kurihara, T.; Fushinobu, S.; Kuzuyama, T.; Nishiyama, M. Structural Insight into concerted inhibition of alpha 2 beta 2-type aspartate kinase from Corynebacterium glutamicum (2007), J. Mol. Biol., 368, 521-536.
[Liu 2008] Liu, X.; Pavlovsky, A.G.; Viola, R.E. The structural basis for allosteric inhibition of a threonine-sensitive aspartokinase (2008), J. Biol. Chem., 283, 16216-16225.
[Lo 2009] Lo, C.C.; Bonner, C.A.; Xie, G.; DSouza, M.; Jensen, R.A. Cohesion group approach for evolutionary analysis of aspartokinase, an enzyme that feeds a branched network of many biochemical pathways (2009), Microbiol. Mol. Biol. Rev., 73, 594-651.
[Yoshida 2010] Yoshida, A.; Tomita, T.; Kuzuyama, T.; Nishiyama, M. Mechanism of concerted inhibition of alpha2beta2-type hetero-oligomeric aspartate kinase from Corynebacterium glutamicum (2010), J. Biol. Chem., 285, 27477-27486.
[Qi 2011] Qi, Q.; Huang, J.; Crowley, J.; Ruschke, L.; Goldman, B.S.; Wen, L.; Rapp, W.D. Metabolically engineered soybean seed with enhanced threonine levels: biochemical characterization and seed-specific expression of lysine-insensitive variants of aspartate kinases from the enteric bacterium Xenorhabdus bovienii (2011), Plant Biotechnol. J., 9, 193-204.
[Rastegari 2013] Rastegari, H.; Chiani, M.; Akbarzadeh, A.; Cheraghi, S.; Saffari, Z.; Mehrabi, M.; Farhangi, A.; Ghassemi, S. Improvement in the production of L-lysine by overexpression of aspartokinase (ASK) in C. glutamicum ATCC 21799 (2013), Trop. J. Pharm. Res., 12, 51-56.
[Viswanath 2016] Viswanath, B.; Rajagopal, S.; Basha, P.; Rao, D.; Begum, P.; Rajakumari, D.; Razak, M. Enhancing the activity of aspartate kinase for an overproduction of L-lysine by Corynebacterium glutamicum (2016), Am. J. Biochem. Mol. Biol., 6, 33-44.
[Dong 2016] Dong, X.; Zhao, Y.; Zhao, J.; Wang, X. Characterization of aspartate kinase and homoserine dehydrogenase from Corynebacterium glutamicum IWJ001 and systematic investigation of L-isoleucine biosynthesis (2016), J. Ind. Microbiol. Biotechnol., 43, 873-885.
[Ohshida 2018] Ohshida, T.; Koba, K.; Hayashi, J.; Yoneda, K.; Ohmori, T.; Ohshima, T.; Sakuraba, H. A novel bifunctional aspartate kinase-homoserine dehydrogenase from the hyperthermophilic bacterium, Thermotoga maritima (2018), Biosci. Biotechnol. Biochem., 82, 2084-2093 .